yob (ZFIN:ZDB-GENE-070117-2474)
GO-CAM causal activity model. Organism: Danio rerio.

Annotated activities:
- ZDB-GENE-070117-2474 acts causally upstream of or within iris morphogenesis [PMID 24173565]
- ZDB-GENE-070117-2474 acts causally upstream of or within developmental pigmentation [PMID 9007256]
- ZDB-GENE-070117-2474 acts causally upstream of or within pteridine biosynthetic process [PMID 9007257]